Nucleotide Metabolism in an organism that the file does not name
Subsystem of OptFlux repository model iMG746, a genome-scale metabolic model of an organism that the file does not name. It holds 103 reactions and 62 genes.

reaction | equation | compartment | EC | gene rule | PMID
adenylate kinase | AMP + ATP ⇌ 2 ADP | cytoplasm | 2.7.4.3 | Mbar_A0086 | -
adenylate kinase Inorganic triphosphate | AMP + Inorganic-triphosphate ⇌ ADP + Diphosphate | cytoplasm | 2.7.4.3 | Mbar_A0086 | -
adentylate kinase GTP | AMP + GTP ⇌ ADP + GDP | cytoplasm | 2.7.4.10, 2.7.4.4 | Mbar_A0086 | -
adenylate cyclase | ATP → cAMP + Diphosphate | cytoplasm | 4.6.1.1 | Mbar_A0548 | -
phosphoribosylaminoimidazole carboxylase mutase rxn | 5-amino-1-5-phospho-D-ribosyl-imidazole-4-carboxylate ⇌ 5-phosphoribosyl-5-carboxyaminoimidazole | cytoplasm | 5.4.99.18 | Mbar_A3125 or Mbar_A0762 or Mbar_A3291 | -
Cytosine deaminase | Cytosine + H2O + H → Ammonium + Uracil | cytoplasm | 3.5.4.1 | Mbar_A3003 | -
deoxyuridine phosphorylase | Deoxyuridine + Phosphate ⇌ 2-Deoxy-D-ribose-1-phosphate + Uracil | cytoplasm | 2.4.2.1, 2.4.2.2, 2.4.2.3 | Mbar_A3188 | -
thymidine phosphorylase | Phosphate + Thymidine ⇌ 2-Deoxy-D-ribose-1-phosphate + Thymine | cytoplasm | 2.4.2.2, 2.4.2.4 | Mbar_A3188 | -
yUMP synthetase | alpha-D-Ribose-5-phosphate + Uracil ⇌ H2O + Pseudouridine-5-phosphate | cytoplasm | - | Mbar_A0082 or Mbar_A1332 or Mbar_A3206 | -
cytidylate kinase CMP | ATP + CMP ⇌ ADP + CDP | cytoplasm | 2.7.4.14, 2.7.4.25 | Mbar_A0083 | -
nucleoside diphosphate kinase ATPCDP | ATP + CDP ⇌ ADP + CTP | cytoplasm | 2.7.4.6 | Mbar_A3385 | -
CTP synthase NH3 | ATP + Ammonium + UTP ⇌ ADP + CTP + 2 H + Phosphate | cytoplasm | 6.3.4.2 | Mbar_A3518 | -
nucleoside triphosphatase CTP | CTP + H2O → CDP + H + Phosphate | cytoplasm | 3.6.1.15, 3.6.1.5 | Mbar_A0278 | -
ribonucleoside diphosphate reductase CDP | CDP + Reduced-thioredoxin → dCDP + H2O + Oxidized-thioredoxin | cytoplasm | 1.17.4.1 | Mbar_A3615 | -
cytidylate kinase dCMP | ATP + dCMP ⇌ ADP + dCDP | cytoplasm | 2.7.4.13, 2.7.4.14, 2.7.4.25 | Mbar_A0083 | -
nucleoside diphosphate kinase ATPdCDP | ATP + dCDP ⇌ ADP + dCTP | cytoplasm | 2.7.4.6 | Mbar_A3385 | -
dCTP deaminase | dCTP + H2O + H → dUTP + Ammonium | cytoplasm | 3.5.4.13 | (Mbar_A0489 or Mbar_A1048) and Mbar_A0752 | -
nucleoside diphosphate kinase ATPdUDP | ATP + dUDP ⇌ ADP + dUTP | cytoplasm | 2.7.4.6 | Mbar_A3385 | -
nucleoside triphosphatase dUTP | dUTP + H2O → dUDP + H + Phosphate | cytoplasm | 3.6.1.15, 3.6.1.39 | Mbar_A0278 | -
uridylate kinase dUMP | ATP + dUMP ⇌ ADP + dUDP | cytoplasm | 2.7.4.13, 2.7.4.4, 2.7.4.9 | Mbar_A0788 or Mbar_A0083 | -
dUTP nucleotidohydrolase | dUTP + H2O → dUMP + H + Diphosphate | cytoplasm | 3.6.1.-, 3.6.1.23, 3.6.1.9 | (Mbar_A0489 or Mbar_A1048) and Mbar_A0752 | -
dCMP deaminase | dCMP + H2O + H ⇌ dUMP + Ammonium | cytoplasm | 3.5.4.12 | Mbar_A0853 | -
thymidylate synthase | dUMP + 5-10-Methylenetetrahydrofolate → 7-8-Dihydrofolate + dTMP | cytoplasm | 2.1.1.45 | Mbar_A0890 or Mbar_A2087 | -
dTMP kinase | ATP + dTMP ⇌ ADP + dTDP | cytoplasm | 2.7.4.12, 2.7.4.13, 2.7.4.9 | Mbar_A1098 | -
nucleoside diphosphate kinase ATPdTDP | ATP + dTDP ⇌ ADP + dTTP | cytoplasm | 2.7.4.6 | Mbar_A3385 | -
nucleoside triphosphatase dTTP | dTTP + H2O → dTDP + H + Phosphate | cytoplasm | 3.6.1.39, 3.6.1.5 | Mbar_A0278 | -
Thymidylate 5'-phosphohydrolase | dTMP + H2O → Phosphate + Thymidine | cytoplasm | 3.1.3.35, 3.1.3.5, 3.1.3.89 | Mbar_A1192 | -
thymidine kinase ATPthymidine | ATP + Thymidine → ADP + dTMP + H | cytoplasm | 2.7.1.145, 2.7.1.21 | Mbar_A1098 | -
dUMP hydrolase | dUMP + H2O → Deoxyuridine + Phosphate | cytoplasm | 3.1.3.5, 3.1.3.89 | Mbar_A1192 | -
nucleoside triphosphatase dCTP | dCTP + H2O → dCDP + H + Phosphate | cytoplasm | 3.6.1.15 | Mbar_A0278 | -
cytidylate kinase (dCMP) | CTP + dCMP ⇌ CDP + dCDP | cytoplasm | - | Mbar_A0083 | -
thioredoxin reductase NADPH | H + Nicotinamide-adenine-dinucleotide-phosphate--reduced + Oxidized-thioredoxin → Nicotinamide-adenine-dinucleotide-phosphate + Reduced-thioredoxin | cytoplasm | 1.6.4.5, 1.8.1.9 | Mbar_A0633 or Mbar_A2310 or Mbar_A2898 | -
ribonucleoside diphosphate reductase ADP | ADP + Reduced-thioredoxin → dADP + H2O + Oxidized-thioredoxin | cytoplasm | 1.17.4.1 | Mbar_A3615 | -
adenylate kinase d form | dAMP + dATP ⇌ 2 dADP | cytoplasm | - | Mbar_A0086 | -
deoxyadenylate kinase | ATP + dAMP ⇌ ADP + dADP | cytoplasm | 2.7.4.11, 2.7.4.13, 2.7.4.3 | Mbar_A0086 | -
nucleoside diphosphate kinase ATPdADP | ATP + dADP ⇌ ADP + dATP | cytoplasm | 2.7.4.6 | Mbar_A3385 | -
nucleoside triphosphatase dATP | dATP + H2O → dADP + H + Phosphate | cytoplasm | - | Mbar_A0278 | -
dATP amine hydrolysis (spontaneous) | dATP + H2O + H → Ammonium + dITP | cytoplasm | - | - | -
ATP:dIDP phosphotransferase | ATP + dIDP ⇌ ADP + dITP | cytoplasm | 2.7.4.6 | Mbar_A3385 | -
ribonucleoside diphosphate reductase GDP | GDP + Reduced-thioredoxin → dGDP + H2O + Oxidized-thioredoxin | cytoplasm | 1.17.4.1 | Mbar_A3615 | -
nucleoside diphosphate kinase ATPdGDP | ATP + dGDP ⇌ ADP + dGTP | cytoplasm | 2.7.4.6 | Mbar_A3385 | -
nucleoside triphosphatase dGTP | dGTP + H2O → dGDP + H + Phosphate | cytoplasm | 3.6.1, 3.6.1.15 | Mbar_A0278 | -
ribonucleoside diphosphate reductase UDP | Reduced-thioredoxin + UDP → dUDP + H2O + Oxidized-thioredoxin | cytoplasm | 1.17.4.1 | Mbar_A3615 | -
ribonucleoside triphosphate reductase ATP | ATP + Reduced-thioredoxin → dATP + H2O + Oxidized-thioredoxin | cytoplasm | 1.17.4.2 | Mbar_A1037 | -
ribonucleoside triphosphate reductase GTP | GTP + Reduced-thioredoxin → dGTP + H2O + Oxidized-thioredoxin | cytoplasm | 1.17.4.2 | Mbar_A1037 | -
ribonucleoside triphosphate reductase CTP | CTP + Reduced-thioredoxin → dCTP + H2O + Oxidized-thioredoxin | cytoplasm | 1.17.4.2 | Mbar_A1037 | -
ribonucleoside triphosphate reductase UTP | Reduced-thioredoxin + UTP → dUTP + H2O + Oxidized-thioredoxin | cytoplasm | 1.17.4.2 | Mbar_A1037 | -
dihydroorotic acid dehydrogenase f420 | S-Dihydroorotate + coenzyme-ferredoxin-420-2-oxidized + H ⇌ coenzyme-ferredoxin-420-2-reduced + Orotate | cytoplasm | - | Mbar_A1466 and Mbar_A1467 | -
orotate phosphoribosyltransferase | Orotidine-5-phosphate + Diphosphate ⇌ Orotate + 5-Phospho-alpha-D-ribose-1-diphosphate | cytoplasm | 2.4.2.10 | Mbar_A0547 or Mbar_A3471 or Mbar_A3515 | -
adenine phosphoribosyltransferase | Adenine + 5-Phospho-alpha-D-ribose-1-diphosphate → AMP + Diphosphate | cytoplasm | 2.4.2.7, 2.4.2.8 | Mbar_A1633 | -
guanine phosphoribosyltransferase | Guanine + 5-Phospho-alpha-D-ribose-1-diphosphate → GMP + Diphosphate | cytoplasm | 2.4.2.22, 2.4.2.7, 2.4.2.8 | Mbar_A0913 or Mbar_A3178 | -
guanylate kinase GMPATP | ATP + GMP ⇌ ADP + GDP | cytoplasm | 2.7.4.8 | - | -
Guanosine 5'-monophosphate phosphohydrolase | GMP + H2O → Phosphate + Guanosine | cytoplasm | 3.1.3.5 | Mbar_A1192 | -
Guanosine phosphorylation | ATP + Guanosine → ADP + GMP + H | cytoplasm | 2.7.1.73 | Mbar_A2903 | -
hypoxanthine phosphoribosyltransferase Hypoxanthine | Hypoxanthine + 5-Phospho-alpha-D-ribose-1-diphosphate → IMP + Diphosphate | cytoplasm | 2.4.2.8 | Mbar_A0913 or Mbar_A3178 | -
IMP cyclohydrolase | H2O + IMP ⇌ 5-Formamido-1-5-phospho-D-ribosyl-imidazole-4-carboxamide | cytoplasm | 2.1.2.3, 3.5.4.10 | Mbar_A0571 | -
phosphoribosylaminoimidazolecarboxamide formyltransferase | 10-Formyltetrahydrofolate + 5-Amino-1-5-Phospho-D-ribosyl-imidazole-4-carboxamide ⇌ 5-Formamido-1-5-phospho-D-ribosyl-imidazole-4-carboxamide + 5-6-7-8-Tetrahydrofolate | cytoplasm | 2.1.2.3 | Mbar_A0571 | -
5-formaminoimidazole-4-carboxamide-1-beta-D-ribofuranosyl | 5-Amino-1-5-Phospho-D-ribosyl-imidazole-4-carboxamide + ATP + Formate ⇌ ADP + 5-Formamido-1-5-phospho-D-ribosyl-imidazole-4-carboxamide + Phosphate | cytoplasm | - | Mbar_A0288 or Mbar_A1334 | -
phosphoribosylglycinamide formyltransferase | 10-Formyltetrahydrofolate + N1-5-Phospho-D-ribosyl-glycinamide ⇌ N2-Formyl-N1-5-phospho-D-ribosyl-glycinamide + H + 5-6-7-8-Tetrahydrofolate | cytoplasm | 2.1.2.2 | Mbar_A1295 or Mbar_A2317 | -
phosphoribosylformylglycinamidine synthase | ATP + N2-Formyl-N1-5-phospho-D-ribosyl-glycinamide + L-Glutamine + H2O → ADP + 2-Formamido-N1-5-phospho-D-ribosyl-acetamidine + L-Glutamate + H + Phosphate | cytoplasm | 6.3.5.3 | Mbar_A2755 or Mbar_A2756 or Mbar_A0536 | -
phosphoribosylaminoimidazole synthase | ATP + 2-Formamido-N1-5-phospho-D-ribosyl-acetamidine → ADP + 5-amino-1-5-phospho-D-ribosyl-imidazole + 2 H + Phosphate | cytoplasm | 6.3.3.1 | Mbar_A0862 | -
phosphoribosylaminoimidazole carboxylase | 5-amino-1-5-phospho-D-ribosyl-imidazole + ATP + Bicarbonate → 5-phosphoribosyl-5-carboxyaminoimidazole + ADP + H + Phosphate | cytoplasm | 6.3.4.18 | Mbar_A3125 or Mbar_A0762 or Mbar_A3291 | -
IMP dehydrogenase | H2O + IMP + Nicotinamide-adenine-dinucleotide → H + Nicotinamide-adenine-dinucleotide--reduced + Xanthosine-5-phosphate | cytoplasm | 1.1.1.205 | Mbar_A0967 | -
UDP-N-acetyl-D-mannosamine oxidoreductase | H2O + 2 Nicotinamide-adenine-dinucleotide + UDP-N-acetyl-D-mannosamine ⇌ 3 H + 2 Nicotinamide-adenine-dinucleotide--reduced + UDP-N-acetyl-D-mannosaminouronate | cytoplasm | 1.1.1.336 | Mbar_A1139 | -
GMP synthase | ATP + Ammonium + Xanthosine-5-phosphate → AMP + GMP + 2 H + Diphosphate | cytoplasm | 6.3.5.2 | Mbar_A0919 and Mbar_A1178 | -
Xanthosine 5'-phosphate phosphohydrolase | H2O + Xanthosine-5-phosphate → Phosphate + Xanthosine | cytoplasm | 3.1.3.5 | Mbar_A1192 | -
Inosine 5'-monophosphate phosphohydrolase | H2O + IMP → Phosphate + Inosine | cytoplasm | 3.1.3.5, 3.1.3.99 | Mbar_A1192 | -
Inosine phosphorylation | ATP + Inosine → ADP + H + IMP | cytoplasm | 2.7.1.73 | Mbar_A2903 | -
xanthine phosphoribosyltransferase | 5-Phospho-alpha-D-ribose-1-diphosphate + Xanthine → Diphosphate + Xanthosine-5-phosphate | cytoplasm | 2.4.2.22, 2.4.2.8 | Mbar_A0913 or Mbar_A3178 | -
dihydroorotase | S-Dihydroorotate + H2O ⇌ N-Carbamoyl-L-aspartate + H | cytoplasm | 3.5.2.3 | Mbar_A1783 | -
guanine deaminase | Guanine + H2O + H → Ammonium + Xanthine | cytoplasm | 3.5.4.3 | Mbar_A3252 | -
5 methylthioadenosine phosphorylase | 5-Methylthioadenosine + Phosphate → 5-Methylthio-5-deoxy-D-ribose-1-phosphate + Adenine | cytoplasm | 2.4.2.28 | Mbar_A3594 | -
5-Methylthio-5-deoxy-D-ribose-1-phosphate ketol-isomerase | 5-Methylthio-5-deoxy-D-ribose-1-phosphate → 5-Methylthio-5-deoxy-D-ribulose 1-phosphate | cytoplasm | 5.3.1.23 | Mbar_A1041 | -
adenine deaminase | Adenine + H2O + H → Hypoxanthine + Ammonium | cytoplasm | 3.5.4.2 | Mbar_A3342 | -
nucleoside diphosphate kinase ATPGDP | ATP + GDP ⇌ ADP + GTP | cytoplasm | 2.7.4.6 | Mbar_A3385 | -
nucleoside diphosphate kinase ATPUDP | ATP + UDP ⇌ ADP + UTP | cytoplasm | 2.7.4.6 | Mbar_A3385 | -
CTP synthase glutamine | ATP + L-Glutamine + H2O + UTP → ADP + CTP + L-Glutamate + 2 H + Phosphate | cytoplasm | 6.3.4.2 | Mbar_A3518 | -
nucleoside triphosphatase UTP | H2O + UTP → H + Phosphate + UDP | cytoplasm | 3.1.3.2, 3.6.1.15, 3.6.1.39 | Mbar_A0278 | -
nucleoside triphosphatase ATP | ATP + H2O → ADP + H + Phosphate | cytoplasm | 3.6.1.15, 3.6.1.3, 3.6.1.5 | Mbar_A0278 | -
nucleoside triphosphatase GTP | GTP + H2O → GDP + H + Phosphate | cytoplasm | 3.6.1.15, 3.6.1.5, 3.6.5.1 | Mbar_A0278 | -
orotidine 5 phosphate decarboxylase | H + Orotidine-5-phosphate → CO2 + UMP | cytoplasm | 4.1.1.23 | Mbar_A0060 | -
UMP kinase | ATP + UMP ⇌ ADP + UDP | cytoplasm | 2.7.4.14, 2.7.4.22, 2.7.4.4 | Mbar_A0788 or Mbar_A0083 | -
Uridine 5'-monophosphate phosphohydrolase | H2O + UMP → Phosphate + Uridine | cytoplasm | 3.1.3.5 | Mbar_A1192 | -
phosphoribosylglycinamide synthase | ATP + Glycine + 5-Phospho-beta-D-ribosylamine ⇌ ADP + N1-5-Phospho-D-ribosyl-glycinamide + H + Phosphate | cytoplasm | 6.3.4.13 | Mbar_A3513 | -
phosphoribosylaminoimidazolesuccinocarboxamide synthase | 5-amino-1-5-phospho-D-ribosyl-imidazole-4-carboxylate + L-Aspartate + ATP ⇌ S-2-5-Amino-1-5-phospho-D-ribosyl-imidazole-4-carboxamidosuccinate + ADP + H + Phosphate | cytoplasm | - | Mbar_A0531 | -
adenylosuccinate lyase | S-2-5-Amino-1-5-phospho-D-ribosyl-imidazole-4-carboxamidosuccinate → 5-Amino-1-5-Phospho-D-ribosyl-imidazole-4-carboxamide + Fumarate | cytoplasm | - | Mbar_A0673 | -
GTP cyclohydrolase IV | GTP + H2O → 7-8-dihydronepterin-2-3-cyclicphosphate + Formate + Diphosphate | cytoplasm | - | Mbar_A1183 | -
GTP cyclohydrolase III | GTP + 3 H2O → 2 H + 2 Phosphate + 2-amino-5-formylamino-6-ribosylamino-4(3H)-pyrimidinone 50-monophosphate | cytoplasm | - | - | -
ATP amine hydrolysis (spontaneous) | ATP + H2O + H → ITP + Ammonium | cytoplasm | 3.5.4.17, 3.5.4.18 | - | -
adentylate kinase ITP | AMP + ITP ⇌ ADP + IDP | cytoplasm | - | Mbar_A0086 | -
nucleoside diphosphate kinase ATPIDP | ATP + IDP ⇌ ADP + ITP | cytoplasm | 2.7.4.6 | Mbar_A3385 | -
Deamino-NAD+ nucleotidohydrolase | Deamino-NAD + H2O → AMP + 2 H + Nicotinate-D-ribonucleotide | cytoplasm | 3.6.1.22, 3.6.1.9 | Mbar_A2829 | -
GTP amine hydrolysis (spontaneous) | GTP + H2O + H → Ammonium + XTP | cytoplasm | - | - | -
Nucleoside triphosphate pyrophosphorylase (xtp) | H2O + XTP → H + Diphosphate + Xanthosine-5-phosphate | cytoplasm | 3.6.1.-, 3.6.1.66 | Mbar_A0278 | -
GTP diphosphate-lyase (cyclizing; 3',5'-cyclic-GMP-forming) | GTP → Diphosphate + 3',5'-Cyclic GMP | cytoplasm | 4.6.1.1, 4.6.1.2 | Mbar_A0548 | -
2'-Deoxycytidine 5'-monophosphate phosphohydrolase | dCMP + H2O → Phosphate + Deoxycytidine | cytoplasm | 3.1.3.5, 3.1.3.89 | Mbar_A1192 | -
Cytidine-5'-monophosphate phosphohydrolase | CMP + H2O → Phosphate + Cytidine | cytoplasm | 3.1.3.5, 3.1.3.91 | Mbar_A1192 | -
cytidine kinase (ATP) | ATP + Cytidine → ADP + CMP + H | cytoplasm | 2.7.1.213, 2.7.1.48 | Mbar_A2903 | -
2'-Deoxyadenosine 5'-monophosphate phosphohydrolase | dAMP + H2O ⇌ Phosphate + Deoxyadenosine | cytoplasm | 3.1.3.5, 3.1.3.89 | Mbar_A1192 | -
Adenosine 5'-monophosphate phosphohydrolase | AMP + H2O → Adenosine + Phosphate | cytoplasm | 3.1.3.5 | Mbar_A1192 | -
adenosine kinase | Adenosine + ATP → ADP + AMP + H | cytoplasm | 2.7.1.20, 2.7.1.74 | Mbar_A0086 | -
2'-Deoxyguanosine 5'-monophosphate phosphohydrolase | H2O + dGMP ⇌ Phosphate + Deoxyguanosine | cytoplasm | 3.1.3.5, 3.1.3.89 | Mbar_A1192 | -
Polyphosphate kinase | ATP + Phosphate ⇌ ADP + Diphosphate | cytoplasm | - | Mbar_A1195 | -